TGF-β1/SMAD2/3 signalling in decidual NK cells at the fetal-maternal interface
Organism: Homo sapiens. WikiPathways WP5637.

This pathway provides an overview of TGFB1 signalling on dNK cells with downstream effects of phenotypic conversion, suppressed cytotoxicity, and stimulation of processes such as trophoblast invasion and spiral artery remodeling as a result of the signalling. Within the dNK cells an inhibitory feedback loop of the TGF-B signalling is also occurring as a result of the protein SMAD7 binding to TGFBR1 preventing its phosphorylation, and SMURF2 which catalyses the ubiquitination of TGFBR1. Following activation of TGFBR2, TGFBR1 is phosphorylated and triggers the phosphorylation of SMAD2 and SMAD3 which bind to SMAD4 forming a complex following the phosphorylation. The SMAD2/3:4 complex then translocates to the nucleus where work is done to suppress the activation of proteins FCGR3A (aka CD16), IFNG, and NKG2D which usually give NK cells their cytotoxic phenotype. 
The complex also works to activate transcription of genes translating CD103, CD49A, KIR2DL4, and CD9 which work to promote a tolerogenic phenotypic conversion/differentiation of NK cells within the decidua from CD16+ to CD16-. The suppressed cytotoxicity triggered by the complex allows for the activation of cytokines  such as IL8, CXCL10 which stimulate trophoblast invasion and factors such as VEGFC, PLGF, ANGPT1, and ANGPT2 which stimulate the spiral artery remodelling.

Interactions (the order is not curated; it follows the arrows of the diagram):
1. dNK cells {CD56+, CD16-} [decidual microenvironment] is linked to CD56 (CD56 bright) (NCAM1) [decidual microenvironment]
2. dNK cells {CD56+, CD16-} [decidual microenvironment] is linked to CD16 dim (FCGR3A) [decidual microenvironment]
3. dNK cell {CD16-, CD56+} is linked to CD16 dim (FCGR3A)
4. FOXP3+ (FoxP3 bright) [decidual microenvironment] is linked to Tregs {CD4+, CD25+, FoxP3+} [decidual microenvironment]
5. CD25 (IL2RA) [decidual microenvironment] is linked to Tregs {CD4+, CD25+, FoxP3+} [decidual microenvironment]
6. Tregs {CD4+, CD25+, FoxP3+} [decidual microenvironment] -> TGFB1 [decidual microenvironment]
7. TGFB1 [decidual microenvironment] binds TGFBR2 [dnk cell] (PMID 38009061)
8. CD4 [decidual microenvironment] is linked to Tregs {CD4+, CD25+, FoxP3+} [decidual microenvironment]
9. dNK cells {CD56+, CD16-} [decidual microenvironment] -> TGFB1 [decidual microenvironment] (PMID 31681264)
10. CD14 [decidual microenvironment] is linked to Decidual Macrophages {CD14+} [decidual microenvironment]
11. DSCs [decidual microenvironment] -> TGFB1 [decidual microenvironment] (PMID 34049032)
12. Decidual Macrophages {CD14+} [decidual microenvironment] -> TGFB1 [decidual microenvironment] (PMID 38009061)
13. Endovascular EVTs [decidual microenvironment] -> TGFB1 [decidual microenvironment] (PMID 32291850)
14. TGFBR1 [dnk cell] modifies TGFBR1 {P at Ser165} [dnk cell] (stimulated by TGFBR2 [dnk cell]; PMID 38009061)
15. TGFBR1 {P at Ser165} [dnk cell] modifies proteinogenic amino-acid residues [dnk cell] (catalysed by SMAD7:SMURF2 complex; PMID 22992590)
16. (SMAD2, SMAD3) modifies (SMAD2 {P}, SMAD3 {P}) (stimulated by TGFBR1 {P at Ser165} [dnk cell]; PMID 38009061)
17. (SMAD2 {P}, SMAD3 {P}) binds SMAD4:SMAD3 {P at Ser423}:SMAD2 {P at Ser465} complex (bound by SMAD4 [dnk cell]; PMID 40119192)
18. SMAD4:SMAD3 {P at Ser423}:SMAD2 {P at Ser465} complex -> SMAD2 {P at Ser465}:SMAD4:SMAD3 {P at Ser423} complex (Nuclear Translocation)
19. SMAD2 {P at Ser465}:SMAD4:SMAD3 {P at Ser423} complex stimulates (CD9, CD49a (ITGA1), KIR2DL4, CD103 (ITGAE)) (PMID 17360654, 20540115, 23487420)
20. (CD9, CD49a (ITGA1), KIR2DL4, CD103 (ITGAE)) stimulates [CD56bright tolerogenic dNK phenotype] [dnk cell]
21. SMAD7 [dnk cell] -| TGFBR1 {P at Ser165} [dnk cell] (PMID 22992590)
22. SMAD7 [dnk cell] binds SMAD7:SMURF2 complex (bound by SMURF2 [dnk cell]; PMID 11163210)
23. SMAD7 [dnk cell] -| SMAD4:SMAD3 {P at Ser423}:SMAD2 {P at Ser465} complex (PMID 11163210)
24. (IFNG, FCGR3A (CD16), NKG2D (KLRK1)) stimulates [Cytotoxicity] [dnk cell] (inhibited by SMAD2 {P at Ser465}:SMAD4:SMAD3 {P at Ser423} complex; PMID 18768831)
25. [Cytotoxicity] [dnk cell] -> [Reduced Cytotoxicity] [dnk cell] (dashed line)
26. [Reduced Cytotoxicity] [dnk cell] stimulates IP-10/CXCL10 [dnk cell]
27. [Reduced Cytotoxicity] [dnk cell] stimulates VEGFC [dnk cell]
28. [Reduced Cytotoxicity] [dnk cell] stimulates PLGF (PGF) [dnk cell]
29. [Reduced Cytotoxicity] [dnk cell] stimulates ANGPT1 [dnk cell]
30. [Reduced Cytotoxicity] [dnk cell] stimulates ANGPT2 [dnk cell]
31. [Reduced Cytotoxicity] [dnk cell] stimulates Interleukin 8 (CXCL8) [dnk cell]
32. IP-10/CXCL10 [dnk cell] stimulates [Trophoblast invasion] (PMID 16892062)
33. [Trophoblast invasion] -> cell
34. VEGFC [dnk cell] stimulates [Spiral Artery Remodeling] (PMID 16816146)
35. PLGF (PGF) [dnk cell] stimulates [Spiral Artery Remodeling] (PMID 16816146)
36. ANGPT1 [dnk cell] stimulates [Spiral Artery Remodeling] (PMID 16816146)
37. ANGPT2 [dnk cell] stimulates [Spiral Artery Remodeling] (PMID 16816146)
38. Interleukin 8 (CXCL8) [dnk cell] stimulates [Trophoblast invasion] (PMID 16892062)
39. CD16 bright (FCGR3A) is linked to pNK cell {CD16+, CD56+}
40. CD56 (CD56 dim) (NCAM1) is linked to pNK cell {CD16+, CD56+}
41. pNK cell {CD16+, CD56+} => dNK cell {CD16-, CD56+} (promoted by [CD56bright tolerogenic dNK phenotype] [dnk cell])
42. CD56 (CD56 bright) (NCAM1) is linked to dNK cell {CD16-, CD56+}

Also drawn, without a connecting line: Cell type; Protein; Metabolite; Available State; Unavailable State

Genes and proteins (26): SMAD2, CD9, ITGA1, SMAD4, ANGPT1, CXCL8, TGFB1, SMAD3, KIR2DL4, CXCL10, IFNG, SMURF2, FCGR3A, ITGAE, CD4, KLRK1, NCAM1, CD14, TGFBR2, TGFBR1, SMAD7, ANGPT2, VEGFC, IL2RA, PGF, FOXP3

Metabolites: proteinogenic amino-acid residues, Metabolite

Linked pathways: Cytotoxicity; Trophoblast invasion; Reduced Cytotoxicity; CD56bright tolerogenic dNK phenotype; Spiral Artery Remodeling; Functional Outcome
Diagram labels: Legend; Decidual Microenvironment; Protein Complex; dNK cell; Nucleus
Notes on components:
- Decidual Macrophages {CD14+}: "decidual resident macrophage" http://purl.obolibrary.org/obo/CL_4033088 ; "leukocyte" http://purl.obolibrary.org/obo/CL_0000738; "eukaryotic cell" http://purl.obolibrary.org/obo/CL_0000255
- DSCs: "decidual cell" http://purl.obolibrary.org/obo/CL_2000002 ; "stromal cell" http://purl.obolibrary.org/obo/CL_0000499 ; "eukaryotic cell" http://purl.obolibrary.org/obo/CL_0000255
- Endovascular EVTs: "endovascular extravillous trophoblast cell" http://purl.obolibrary.org/obo/CL_4033063; "trophoblast cell" http://purl.obolibrary.org/obo/CL_0000351; "eukaryotic cell" http://purl.obolibrary.org/obo/CL_0000255
- Tregs {CD4+, CD25+, FoxP3+}: "natural T-regulatory cell" http://purl.obolibrary.org/obo/CL_0000903; "regulatory T cell" http://purl.obolibrary.org/obo/CL_0000815; "eukaryotic cell" http://purl.obolibrary.org/obo/CL_0000255
- dNK cells {CD56+, CD16-}: "decidual natural killer cell" http://purl.obolibrary.org/obo/CL_0002343; "uterine natural killer cell" http://purl.obolibrary.org/obo/CL_4052028; "eukaryotic cell" http://purl.obolibrary.org/obo/CL_0000255
- pNK cell {CD16+, CD56+}: "CD16-positive, CD56-dim natural killer cell" http://purl.obolibrary.org/obo/CL_0000939; "leukocyte" http://purl.obolibrary.org/obo/CL_0000738; "eukaryotic cell" http://purl.obolibrary.org/obo/CL_0000738
- dNK cell {CD16-, CD56+}: "decidual natural killer cell" http://purl.obolibrary.org/obo/CL_0002343; "uterine natural killer cell" http://purl.obolibrary.org/obo/CL_4052028; "eukaryotic cell" http://purl.obolibrary.org/obo/CL_0000255
Literature for components:
- Decidual Macrophages {CD14+}: PMID 38009061
- DSCs: PMID 34049032
- Endovascular EVTs: PMID 32291850
- dNK cells {CD56+, CD16-}: PMID 31681264
- FOXP3+ (FoxP3 bright): PMID 25023688
- dNK cell {CD16-, CD56+}: PMID 31681264
References:
- Wang H et al. (2016) Role of decidual CD14(+) macrophages in the homeostasis of maternal-fetal interface and the differentiation capacity of the cells during pregnancy and parturition. Placenta. PMID 26907385
- Adam Yalin et al. (2024) Natural killer cell function is regulated by TGF-β signaling in pregnancy and tumor progression https://www.biorxiv.org/content/10.1101/2024.09.18.613652v1.
- Lindau R et al. (2021) Decidual stromal cells support tolerance at the human foetal-maternal interface by inducing regulatory M2 macrophages and regulatory T-cells. J Reprod Immunol. PMID 34049032
- Cerdeira AS et al. (2013) Conversion of peripheral blood NKcells to a decidual NK-like phenotype by a cocktail of defined factors. J Immunol. PMID 23487420
- Lash GE et al. (2006) Expression of angiogenic growth factors by uterine natural killer cells during early pregnancy. J Leukoc Biol. PMID 16816146
- Lockwood CJ et al. (2013) Decidual cell regulation of natural killer cell-recruiting chemokines: implications for the pathogenesis and prediction of preeclampsia. Am J Pathol. PMID 23973270
- Hanna J et al. (2006) Decidual NK cells regulate key developmental processes at the human fetal-maternal interface. Nat Med. PMID 16892062
- Trotta R et al. (2008) TGF-beta utilizes SMAD3 to inhibit CD16-mediated IFN-gamma production and antibody-dependent cellular cytotoxicity in human NK cells. J Immunol. PMID 18768831
- Sharma S (2014) Natural killer cells and regulatory T cells in early pregnancy loss. Int J Dev Biol. PMID 25023688
- Yang F et al. (2019) Dynamic Function and Composition Changes of Immune Cells During Normal and Pathological Pregnancy at the Maternal-Fetal Interface. Front Immunol. PMID 31681264
- Rea A et al. (2025) Enhancing human NK cell antitumor function by knocking out SMAD4 to counteract TGFβ and activin A suppression. Nat Immunol. PMID 40119192
- Parks SE et al. (2023) Endometrial TGFβ signaling fosters early pregnancy development by remodeling the fetomaternal interface. Am J Reprod Immunol. PMID 38009061
- Allan DS et al. (2010) TGF-β affects development and differentiation of human natural killer cell subsets. Eur J Immunol. PMID 20540115
- Massagué J (2012) TGFβ signalling in context. Nat Rev Mol Cell Biol. PMID 22992590
- Ma Y et al. (2020) Placental endovascular extravillous trophoblasts (enEVTs) educate maternal T-cell differentiation along the maternal-placental circulation. Cell Prolif. PMID 32291850
- Keskin DB et al. (2007) TGFbeta promotes conversion of CD16+ peripheral blood NK cells into CD16- NK cells with similarities to decidual NK cells. Proc Natl Acad Sci U S A. PMID 17360654
- Kavsak P et al. (2000) Smad7 binds to Smurf2 to form an E3 ubiquitin ligase that targets the TGF beta receptor for degradation. Mol Cell. PMID 11163210